# [histone H4]-lysine20 N-methyltransferase
EC 2.1.1.361
Class: Transferases > Transferring one-carbon groups > Methyltransferases
Systematic name: S-adenosyl-L-methionine:[histone H4]-L-lysine20 N6-methyltransferase
Also called: KMT5A (gene name); SET8 (gene name); PR-SET7 (gene name)

Reaction
* S-adenosyl-L-methionine + a [histone H4]-L-lysine20 = S-adenosyl-L-homocysteine + a [histone H4]-N6-methyl-L-lysine20

Reactions in KEGG
* Protein lysine + S-Adenosyl-L-methionine <=> Protein N6-methyl-L-lysine + S-Adenosyl-L-homocysteine (R03875)

Substrates
* S-adenosyl-L-methionine; [histone H4]-L-lysine20

Products
* S-adenosyl-L-homocysteine; [histone H4]-N6-methyl-L-lysine20

Pathways
* Lysine degradation (map00310)
* Metabolic pathways (map01100)

Comment
* The enzyme catalyses the monomethylation of the L-lysine20 residue of histone H4 (H4K20). This event is usually followed by further methylation by EC 2.1.1.362, [histone H4]-N-methyl-L-lysine20 N-methyltransferase. This enzyme plays a pivotal role in DNA replication. Activity is high during the G2 and M phases, but declines significantly during G1 and S phases. Mutations in the enzyme have severe consequences, including DNA double-strand breaks, activation of DNA damage checkpoints, defective cell cycle progression, and reduced cell proliferation.

Orthologs
* [histone H4]-lysine20 N-methyltransferase SETD8 (SETD8, K11428): human KMT5A
* [histone H4]-lysine20 N-methyltransferase PRDM6 (PRDM6, K20795): human PRDM6

History
* EC 2.1.1.361 created 1976 as EC 2.1.1.43, modified 1982, modified 1983, part transferred 2019 to EC 2.1.1.361

References
* Fang J et al. Purification and functional characterization of SET8, a nucleosomal histone H4-lysine 20-specific methyltransferase. Curr Biol 12:1086-99 (2002) PMID:12121615
* Nishioka K et al. PR-Set7 is a nucleosome-specific methyltransferase that modifies lysine 20 of histone H4 and is associated with silent chromatin. Mol Cell 9:1201-13 (2002) PMID:12086618
* Jorgensen S et al. The histone methyltransferase SET8 is required for S-phase progression. J Cell Biol 179:1337-45 (2007) PMID:18166648
* Oda H et al. Monomethylation of histone H4-lysine 20 is involved in chromosome structure and stability and is essential for mouse development. Mol Cell Biol 29:2278-95 (2009) PMID:19223465
* Jorgensen S et al. Histone H4 lysine 20 methylation: key player in epigenetic regulation of genomic  integrity. Nucleic Acids Res 41:2797-806 (2013) PMID:23345616
